LMO1 (Homo sapiens): relations recorded in Comparative Toxicogenomics Database
Pathway Commons computed the links between genes from records about chemicals. Many just mean that two genes share a chemical or a treatment in the cited papers.

LMO1 has its expression controlled by NOG [PMID 27188386].
LMO1 is affected by Aflatoxin B2 alpha [PMID 30157460]; Resveratrol [PMID 23557933]; S-(1,2-dichlorovinyl)-L-cysteine [PMID 35811015]; aflatoxin B1 [PMID 22100608, 28458013, 30157460]; all-trans-retinoic acid [PMID 20530235, 23724009, 23830798]; benzo[a]pyrene [PMID 27901495, 30157460]; bisphenol F [PMID 30951980, 31601247, 33476716]; carbamazepine [PMID 25979313]; cisplatin [PMID 27392435]; dorsomorphin [PMID 27188386]; fulvestrant [PMID 31601247]; lipopolysaccharide [PMID 35811015]; mercury dibromide [PMID 26272509, 27188386]; methylmercury chloride [PMID 28001369]; p-chloromercuribenzoic acid [PMID 26272509, 27188386]; paracetamol [PMID 26690555]; phenylmercury acetate [PMID 26272509, 27188386]; rotenone [PMID 29955902]; sodium arsenite [PMID 16356559, 34032870]; sulforaphane [PMID 31838189]; trichostatin A [PMID 24935251]; valproic acid [PMID 17292431, 24383497, 24896083, 25979313, 26272509, 27188386 and 1 more]; vorinostat [PMID 27188386].